Organism: Micrococcus luteus (strain ATCC 4698 / DSM 20030 / JCM 1464 / CCM 169 / CCUG 5858 / IAM 1056 / NBRC 3333 / NCIMB 9278 / NCTC 2665 / VKM Ac-2230) (Micrococcus lysodeikticus)

Member: Bifunctional protein FolD, gene folD (Mlut_04690), UniProt C5C958, EC 1.5.1.5, 3.5.4.9
  (6R)-5,10-methylene-5,6,7,8-tetrahydrofolate + NADP(+) = (6R)-5,10-methenyltetrahydrofolate + NADPH [RHEA:22812]
  (6R)-5,10-methenyltetrahydrofolate + H2O = (6R)-10-formyltetrahydrofolate + H(+) [RHEA:23700]
  Evidence for the pathway: by sequence model

Pathway: tetrahydrofolate interconversion (one-carbon metabolism) in Micrococcus luteus (strain ATCC 4698 / DSM 20030 / JCM 1464 / CCM 169 / CCUG 5858 / IAM 1056 / NBRC 3333 / NCIMB 9278 / NCTC 2665 / VKM Ac-2230) (Micrococcus lysodeikticus).
